Organism: Homo sapiens
Assembly: Heterotetramer

Components:
RBX1 (E3 ubiquitin-protein ligase RBX1, UniProt P62877), 1 copy
SKP1 (S-phase kinase-associated protein 1, UniProt P63208), 1 copy
CUL1 (Cullin-1, UniProt Q13616), 1 copy
FBXO32 (F-box only protein 32, UniProt Q969P5), 1 copy

EC: 2.3.2.32
PDB structures: 1LDJ
Evidence: biological system reconstruction evidence based on inference from background scientific knowledge used in manual assertion (ECO:0005547)
References: PMID 34445249, PMID 15520277, PMID 25944903, PMID 18354498, PMID 15531760, PMID 34178666

Complex: SCF E3 ubiquitin ligase complex, FBXO32 variant
Complex Portal accession: CPX-7972
Also called: SCF-MAFbx complex; SCF-FBXO32 complex; CRL1-FBXO32 complex; SCF-FBX32 complex

E3 ubiquitin ligase which catalyzes the transfer of ubiquitin from an E2 enzyme to a substrate bound to a substrate receptor by promoting the formation of an isopeptide bond between the Ub carboxy-terminus and specific lysine side chains on the substrate. SCF-FBXO32 target proteins include the initiation factor,EIF3F (O00303), the myogenic transcription factor, MYOD1 (P15172) and the growth-related transcription factor, MYC.(P01106).

Properties: The cullin protein (CUL1) acts as an assembly factor that provides a scaffold for assembly of a RING box-domain protein (RBX1), the adaptor protein (SKP1) and a substrate receptor. CUL1 consists of an N-terminal helical region that adopts a long stalk-like structure and binds the SKP1-F box protein, and a C-terminal globular domain that binds RBX1. CUL1 binds the SKP1-F box protein complex through the N-terminal portion of its first cullin repeat interacting with both SKP1 and the F-box motif

Gene Ontology: SCF ubiquitin ligase complex (GO:0019005); SCF-dependent proteasomal ubiquitin-dependent protein catabolic process (GO:0031146); ubiquitin binding (GO:0043130); ubiquitin protein ligase activity (GO:0061630)